# PAR cell polarity complex, PARD6A-PRKCI variant
Organism: Homo sapiens
Complex Portal accession: CPX-6183
Also called: PAR6-PAR3-aPKC complex; apical polarity complex

Conserved serine/threonine kinase complex that localises at tight junctions where it is required for the establishment of a cell polarity axis during the cell division cycle of epithelial cells.

Properties: Two PAR3 genes (PARD3A-B), three PAR6 (PARD6A,B,G) and two aPKC/PRKC (PRKCI and PRKCZ) genes have been identified in humans. Every PAR6 and PRKC can function as part of the PAR polarity complex, while PARD3B does not seem to interact with aPKC/PRKCs.

Gene Ontology: tight junction (GO:0070160); PAR polarity complex (GO:0120157); protein serine/threonine kinase activity (GO:0004674); establishment or maintenance of epithelial cell apical/basal polarity (GO:0045197)

Components:
- PRKCI (Protein kinase C iota type, UniProt P41743)
- PARD3 (Partitioning defective 3 homolog, UniProt Q8TEW0)
- PARD6A (Partitioning defective 6 homolog alpha, UniProt Q9NPB6)

EC: 2.7.11.13
Rhea reactions: RHEA:17989, RHEA:46608
Reactome: R-HSA-419976, R-HSA-419984
Evidence: physical interaction evidence used in manual assertion (ECO:0000353); intact:EBI-286254
References: PMID 18005931